# LldR regulon

Organism: Shewanella amazonensis SB2B
Source: RegPrecise 3
Regulator type: Transcription factor
Regulation mode: activator (repressor)
Size: 3 genes in 1 operons
Method: comparative genomics reconstruction; positions are relative to the first gene's start codon

Regulated operons:
- lldE-lldF-lldG. Site: TActaAAtTACcACTAtTTTA at -115 (score 4.1). Genes: lldE (Sama_2441): Predicted L-lactate dehydrogenase, Fe-S oxidoreductase subunit YkgE; lldF (Sama_2442): Predicted L-lactate dehydrogenase, Iron-sulfur cluster-binding subunit YkgF; lldG (Sama_2443): Predicted L-lactate dehydrogenase, hypothetical protein subunit SO1518.

Biological process: Lactate utilization
Effector: L-lactate
Regulator family: LysR
Regulator locus tag: Sama_1028
Regulog: LldR - Shewanellaceae
